Complex: SARS-CoV primase complex
Organism: Severe acute respiratory syndrome-related coronavirus
Complex Portal accession: CPX-5710
Assembly: Heterotetramer

Primase complex of the SARS-CoV coronavirus which binds dsRNA molecules and extends partially double-stranded RNA templates.

Properties: Formation of the complex is mediated by two distinct oligomer interfaces: one interface is responsible for heterodimeric NSP7-NSP8 assembly while the other mediates the heterotetrameric interaction between the two NSP7-NSP8 dimers.

Gene Ontology: double-stranded RNA binding (GO:0003725); positive regulation of RNA biosynthetic process (GO:1902680); positive regulation of viral genome replication (GO:0045070)

Components:
rep processed chain (Replicase polyprotein 1ab, UniProt P0C6X7-PRO_0000037314), 2 copies
rep processed chain (Replicase polyprotein 1ab, UniProt P0C6X7-PRO_0000037315), 2 copies

Disease: Severe acute respiratory syndrome (SARS) [EFO:0000694]: A viral respiratory infection caused by the SARS coronavirus. It is transmitted through close person-to-person contact. It is manifested with high fever, headache, dry cough and myalgias. It may progress to pneumonia and cause death.
Reactome: R-COV-9680806
PDB structures: 2ahm
Evidence: physical interaction evidence used in manual assertion (ECO:0000353); intact:EBI-25490398
References: PMID 31987001, PMID 32015508, PMID 33658206, PMID 33999154, PMID 18255185, PMID 16228002, PMID 22039154